Curated chemical-gene interactions, Comparative Toxicogenomics Database
Organism: Homo sapiens

The compound results in decreased activity of protein:
- CES1, CES2 (PMID 23123248)
- ACHE (PMID 32092302)
- BCHE (PMID 14535624)

The compound results in increased activity of protein:
- HSF1 (PMID 19218096)

The compound results in decreased expression of mRNA:
- PTGS2 (PMID 29777723)

The compound results in decreased expression of protein:
- PTGS2 (PMID 29777723)

The compound metabolite affects the activity of protein:
- TP53 (PMID 35435491)

Interactions in context:
- the compound binds to [CHRNA4 protein binds to CHRNB2 protein] (PMID 15733544)
- the compound inhibits the reaction [Acetylcholine affects the activity of [CHRNA4 protein binds to CHRNB2 protein]] (PMID 15733544)
- [the compound co-treated with Donepezil] results in decreased expression of PTGS1 mRNA (PMID 29777723)
- [the compound co-treated with Donepezil] results in decreased expression of PTGS1 protein (PMID 29777723)
- [Sodium Fluoride co-treated with the compound co-treated with Donepezil] results in increased expression of PTGS1 mRNA (PMID 29777723)
- [Sodium Fluoride co-treated with the compound co-treated with Donepezil] results in increased expression of PTGS1 protein (PMID 29777723)
- [Sodium Fluoride co-treated with the compound] results in increased expression of PTGS1 mRNA (PMID 29777723)
- [Sodium Fluoride co-treated with the compound] results in increased expression of PTGS1 protein (PMID 29777723)
- [Donepezil co-treated with the compound] results in decreased expression of PTGS2 protein (PMID 29777723)
- [the compound co-treated with Donepezil] results in decreased expression of PTGS2 mRNA (PMID 29777723)

Effects on cell and tissue processes:
- the compound results in decreased cell death, in Neurons, Cell Line, Tumor (PMID 19218096)
- the compound results in increased electron transport chain, in Lymphocytes, Mitochondria (PMID 12480080)
- [the compound co-treated with Donepezil] results in decreased prostaglandin biosynthetic process, in THP-1 Cells, Macrophages (PMID 29777723)
- [the compound co-treated with Sodium Fluoride] results in increased prostaglandin biosynthetic process, in THP-1 Cells, Macrophages (PMID 29777723)
- the compound results in decreased prostaglandin biosynthetic process, in THP-1 Cells, Macrophages (PMID 29777723)
- the compound affects regulation of cell shape, in Erythrocytes (PMID 32092302)

Compound: Rivastigmine (MeSH D000068836)
